Organism: Homo sapiens
Source: CollecTRI2
Regulator class: DNA-binding transcription factor
Content: signed links from curated resources and from text mining of abstracts (ExTRI2); counts in brackets are statements of an increase or a decrease

Activated targets (15):
- ACAN (aggrecan): ExTRI2, TRRUST (3 up, 0 down); PMID 24421874, 26697824, 24248941
- BMP4 (bone morphogenetic protein 4): ExTRI2 (3 up, 1 down); PMID 20858598, 25488669, 23767866
- GJC3 (gap junction protein gamma 3): ExTRI2; PMID 31678351
- GLI2 (GLI family zinc finger 2): ExTRI2; PMID 25062348
- HCN4 (hyperpolarization activated cyclic nucleotide gated potassium channel 4): ExTRI2 (4 up, 1 down); PMID 25488669, 23767866, 26138475
- IHH (Indian hedgehog signaling molecule): ExTRI2 (3 up, 0 down); PMID 27601064, 24248941, 25062348
- NTRK2 (neurotrophic receptor tyrosine kinase 2): ExTRI2 (3 up, 0 down); PMID 21543603, 22103411
- PTCH1 (patched 1): ExTRI2; PMID 26156498
- RUNX2 (RUNX family transcription factor 2): ExTRI2 (3 up, 1 down); PMID 16537395, 18393307, 25217052, 22916278, 17481601
- SHH (sonic hedgehog signaling molecule): ExTRI2; PMID 25528224
- SP7 (Sp7 transcription factor): ExTRI2; PMID 18393307
- TBX3 (T-box transcription factor 3): ExTRI2; PMID 23767866, 25488669
- TGFBR1 (transforming growth factor beta receptor 1): ExTRI2 (2 up, 0 down); PMID 24746361, 34308848
- VIM (vimentin): ExTRI2; PMID 34308848
- WASF3 (WASP family member 3): ExTRI2 (4 up, 0 down); PMID 34465361

Repressed targets (13):
- MMP3 (matrix metallopeptidase 3): ExTRI2; PMID 26697824
- GJA5 (gap junction protein alpha 5): ExTRI2 (1 up, 4 down); PMID 32687896, 23767866, 25488669
- MMP13 (matrix metallopeptidase 13): ExTRI2 (1 up, 1 down); PMID 26096903, 27601064
- ADAMTS5 (ADAM metallopeptidase with thrombospondin type 1 motif 5): ExTRI2; PMID 26697824
- GJC1 (gap junction protein gamma 1): ExTRI2; PMID 23767866
- ADRB3 (adrenoceptor beta 3): ExTRI2, NTNU Curated (0 up, 2 down); PMID 23798383
- NKX2-5 (NK2 homeobox 5): ExTRI2, GOA, NTNU Curated (0 up, 11 down); PMID 19166829, 24847033, 21640717, 22307400, 21454626, 23767866
- TBX5 (T-box transcription factor 5): ExTRI2; PMID 23767866
- TBX2 (T-box transcription factor 2): ExTRI2; PMID 23767866
- MMP9 (matrix metallopeptidase 9): ExTRI2 (1 up, 1 down); PMID 26096903, 27601064
- CDH1 (cadherin 1): ExTRI2; PMID 34308848
- TBX4 (T-box transcription factor 4): ExTRI2; PMID 24347445
- GJA3 (gap junction protein alpha 3): ExTRI2; PMID 23767866

Targets with no sign in the literature, given a positive sign by the database's default rules (7):
- CACNA1G (calcium voltage-gated channel subunit alpha1 G): ExTRI2; PMID 36199421
- CAV1 (caveolin 1): ExTRI2; PMID 33706013
- FKBP10 (FKBP prolyl isomerase 10): ExTRI2; PMID 33706013
- IGFBP5 (insulin like growth factor binding protein 5): ExTRI2; PMID 33706013
- ISL1 (ISL LIM homeobox 1): ExTRI2; PMID 26156498
- NPPB (natriuretic peptide B): ExTRI2, TRRUST; PMID 24421874, 28390247
- RUNX3 (RUNX family transcription factor 3): ExTRI2; PMID 17481601

Regulator: SHOX2 (SHOX homeobox 2)
